Ctdspl2 (MGI:MGI:1196405)
GO-CAM causal activity model. Organism: Mus musculus.

Annotated activities:
- Ctdspl2 acts causally upstream of or within positive regulation of protein export from nucleus [mutant phenotype: PMID 25100727]
- Ctdspl2 acts causally upstream of or within protein dephosphorylation (input Smad1) [mutant phenotype: PMID 25100727]
- Ctdspl2 acts causally upstream of or within negative regulation of BMP signaling pathway [mutant phenotype: PMID 25100727]
- Ctdspl2 has phosphoprotein phosphatase activity; input Smad9 [direct assay: PMID 25100727]
- Ctdspl2 has phosphoprotein phosphatase activity; input Smad5 [direct assay: PMID 25100727]
- Ctdspl2 has phosphoprotein phosphatase activity; input Smad1 [direct assay: PMID 25100727]
Other statements:
- Ctdspl2 (located in nucleus) [direct assay: PMID 25100727]